Pathway figure: Pathological Effects of Circulating Hydrophobic Bile Acids in Alzheimer’s Disease
Paper: The Pathological Effects of Circulating Hydrophobic Bile Acids in Alzheimer’s Disease. Touraj Ehtezazi, et al. J Alzheimers Dis Rep. 2023;7(1):173-211. PMC10041467, F11
Text mining of the figure suggests these Mus musculus genes: Abca1, oh, ba, Slc10a4, Ad

Caption: Hydrophobic bile acids (BAs) reduce brain levels of 24(S)-hydroxycholesterol, through downregulation of Cyp46A1. 24(S)-hydroxycholesterol increases the expression of ABCA1 transporter in astrocytes through activation of LXR-RXR signalling pathway, then reduction of 24(S)-hydroxycholesterol in the brain may contribute to downregulation of ABCA1 in astrocytes.
